VWA8 (Homo sapiens): relations recorded in Comparative Toxicogenomics Database
Pathway Commons computed the links between genes from records about chemicals. Many just mean that two genes share a chemical or a treatment in the cited papers.

VWA8 has its expression controlled by NOG [PMID 27188386].
VWA8 is affected by 2,2',4,4'-Tetrabromodiphenyl ether [PMID 31675489]; 2,4,6-tribromophenol [PMID 31675489]; 2,4-dibromophenyl 2,4,6-tribromophenyl ether [PMID 31675489]; 3,3',5,5'-tetrabromobisphenol A [PMID 31675489]; 4,4'-sulfonyldiphenol [PMID 31601247, 31945527]; Arsenic [PMID 25304211]; FR900359 [PMID 37730182]; N(alpha)-methyl-L-tryptophan [PMID 31054353]; aristolochic acid A [PMID 33212167]; benzo[a]pyrene [PMID 21632981, 23735875, 26238291]; bisphenol A [PMID 31601247, 31675489]; cadmium atom [PMID 35301059]; crocidolite asbestos [PMID 29523930]; decabromodiphenyl ether [PMID 31675489]; dorsomorphin [PMID 27188386]; doxorubicin [PMID 29803840]; entinostat [PMID 26272509, 27188386]; fulvestrant [PMID 31601247]; ivermectin [PMID 32959892]; paracetamol [PMID 21420995]; potassium chromate [PMID 22714537]; quercitrin [PMID 25193878]; valproic acid [PMID 23179753, 25979313, 28001369, 28853863, 29201983].